OptFlux repository model iAbaylyiV4: colanic acid building blocks biosynthesis
Organism: Acinetobacter baylyi ADP1
6 reactions and 10 genes.
The model file names no subsystems; reactions are grouped by the subsystem or pathway that their identifiers have in BiGG, VMH, KEGG or MetaCyc, so a group may be only a fragment of its pathway.

- mannose-1-phosphate ⇌ mannose-6-phosphate in the cytosol. phosphomannomutase, encoded by ACIAD_RS04165 [ACIAD0902] or ACIAD_RS00485 [ACIAD0104].
- mannose-6-phosphate ⇌ fructose-6-phosphate in the cytosol. mannose-6-phosphate isomerase, encoded by ACIAD_RS00400 [ACIAD0086].
- glucose-1-phosphate + utp → udp-d-glucose + pyrophosphate in the cytosol. utp--glucose-1-phosphate uridylyltransferase, encoded by galU [ACIAD0099].
- udp-d-glucose ⇌ udp-galactose in the cytosol. udp-glucose 4-epimerase, encoded by ACIAD_RS08710 [ACIAD1891] or galE [ACIAD0102] or ACIAD_RS00450 [ACIAD0096].
- udp-d-glucose + 2 nad + h2o ⇌ 2 nadh + udp-d-glucuronate in the cytosol. udp-glucose 6-dehydrogenase, encoded by ACIAD_RS00465 [ACIAD0100] or tviB [ACIAD0087] or ACIAD_RS00335 [ACIAD0072].
- glucose-1-phosphate ⇌ glucose-6-phosphate in the cytosol. phosphoglucomutase, encoded by ACIAD_RS00485 [ACIAD0104].

Genes: ACIAD_RS04165, ACIAD_RS00485, ACIAD_RS08710, galE, ACIAD_RS00450, galU, ACIAD_RS00400, ACIAD_RS00465, tviB, ACIAD_RS00335